Organism: Homo sapiens
Location: Secreted; extracellular space; extracellular matrix
General function: Involved in negative regulation of insulin-like growth
Specific function: Probably plays a role in cartilage scaffolding. May act by antagonizing TGF-beta1 (TGFB1) and IGF1 functions. Has the ability to suppress IGF1-induced proliferation and sulfated proteoglycan synthesis, and inhibits ligand-induced IGF1R autophosphorylation. May inhibit TGFB1-mediated induction of cartilage matrix genes via its interaction with TGFB1. Overexpression may lead to impair chondrocyte growth and matrix repair and indirectly promote inorganic pyrophosphate (PPi) supersaturation in aging and osteoarthritis cartilage
Domains: I-set (PF07679), TSP_1 (PF00090)

Associated metabolites:
Calcium

References:
PMID 14702039, PMID 15489334, PMID 12975309, PMID 16572171, PMID 9722584, PMID 10319588, PMID 10601732, PMID 9722583, PMID 12483726, PMID 11315923, PMID 12746903, PMID 14962958, PMID 15378262, PMID 15864306

Protein: Cartilage intermediate layer protein 1 (gene CILP, UniProt O75339, HMDBP07585, locus 15q22); also called CILP-1, Cartilage intermediate layer protein 1 C1, Cartilage intermediate layer protein 1 C2, Cartilage intermediate-layer protein